Simplified diagram of the insulin signaling pathway
Positive Effects of Physical Activity on Insulin Signaling. Paulina Małkowska, et al. Curr Issues Mol Biol. 2024 Jun;46(6). PMC11202552, F2

A simplified diagram of the insulin signaling pathway. Insulin attaches to the insulin receptor which activates IRS-1. This activation leads to the recruitment of PI3K and subsequently activates Akt. ORANGE PATH: In skeletal muscle, Akt facilitates glucose uptake by moving GSVs to the plasma membrane. This process involves the activation of the GTP-bound form of RAC1. Additionally, insulin promotes glycogen synthesis by inhibiting GSK3, which activates GYS, and by inactivating glycogen phosphorylase through the dephosphorylation of phosphorylase kinase. YELLOW PATH: In adipose tissue, insulin inhibits lipolysis by decreasing the availability of gluconeogenic substrates. This suppression is thought to be mediated by PDE3B, PP1, and PP2A. PURPLE PATH: In the liver, Akt reduces gluconeogenesis by inhibiting the expression of gluconeogenic genes mediated by FOXO1. Insulin enhances hepatic glycogen synthesis by regulating GYS2 and GSK3. Moreover, insulin promotes lipogenesis by up-regulating SREBP-1c. Abbreviations: IRS-1, insulin receptor substrate-1; PI3K, phosphatidylinositol-3-OH kinase; GSVs, glucose transporter type 4 (GLUT4) storage vesicles; RAC1, Ras-related C3 botulinum toxin substrate 1; GYS, glycogen synthease; PDE3B, phosphodiesterase 3B; PP1, protein phosphatase 1; PP2A, protein phosphatase-2A; FOXO1, forkhead box O1; GSK3, glycogen synthase kinase 3; SREBP-1c, sterol regulatory element-binding protein 1c; PIP2, phosphatidylinositol-4,5-bisphosphate; PIP3, phosphatidylinositol-3,4,5-trisphosphate; mTORC1, mechanistic target of rapamycin complex 1; G6PC, glucose-6-phosphatase; PEPCK, phosphoenolpyruvate carboxykinase 1; GPAT1, glycerol-3-phosphate acyltransferase 1; ACC, acetyl-CoA carboxylase; FAS, fatty acid synthase. This figure was partly generated using Servier Medical Art, provided by Servier, licensed under a Creative Commons Attribution 3.0 unported license

Text mining of the figure suggests these Homo sapiens genes: RAC1, FOXO1, PDE3B, FAS
